chlorotetracycline biosynthesis (MetaCyc pathway)

1 reaction in ModelSEED biochemistry, ordered through shared intermediates.

1. O2 + Cl- + FADH2 + Tetracycline => 2 H2O + FAD + Chlortetracycline
  unnamed reaction, rxn47665; EC 1.14.19.49

Classes: Antibiotic Biosynthesis; Secondary Metabolite Biosynthesis